EC 3.2.1.17: lysozyme (BRENDA) (part 6 of 14)

Localisation:
- no signal peptide determined at the N-terminus; Ruditapes philippinarum [Ding 2014]
- the enzyme contains a 16-amino-acid putative signal peptide; Haliotis discus discus [Bathige 2013]
- cytoplasm; Scophthalmus maximus, Homo sapiens [Yu 2013, Lamppa 2013]
- extracellular; Clostridium acetobutylicum, Gallus gallus, Homo sapiens [Croux 1992, Krupyanskii 2011, Huang 2011, Yang 2011, Evran 2010, Liburdi 2012, Tegl 2016]
- extracellular (the enzyme contains an N-terminal signal peptide sequence (residues 1-15)); Scophthalmus maximus [Yu 2013]
- extracellular (the enzyme is secreted); Hirudo medicinalis, Hirudo verbana, Hirudo orientalis [Baskova 2012]
- microsome; Rattus norvegicus [Sidhan 1981]
- mitochondrion; Rattus norvegicus [Sidhan 1981]
- nucleus; Rattus norvegicus [Sidhan 1981, Raghunathan 1976]
- soluble; Gallus gallus [Liburdi 2012]

Source tissue:
- c-type lysozyme occurs only in head kidney and spleen; Salmo salar [Myrnes 2013]
- enzyme expression level in increasing order in head kidney, gill, heart, muscle, brain, spleen, blood, and liver; Scophthalmus maximus [Yu 2013]
- gene expression is transiently enhanced at the onset of metamorphosis. Expression is up-regulated after the injection of Escherichia coli or entomopathogenic fungi, but shows different expression patterns; Helicoverpa armigera [Zhang 2009]
- low expression at embryo stage. MRNA is upregulated 2 h post bacterial challenge, maintained for 6 h, and slightly declines from 12 to 24 h post-injection; Musca domestica [Ren 2009]
- tissue-specific expression, real-time quantitative RT-PCR expression analysis, overview; Ruditapes philippinarum [Ding 2014]
- two serine-rich heptapeptides, Ser-Ser-Ser-Lys-Ser-Ser-Ser (S6K) and Ser-Ser-Ser-Ser-Ser-Ser-Ser (S7) are fused to the C-terminus of chicken lysozyme by genetic modification. The cDNAs of S6K-lysozyme and S7-lysozyme are inserted into the expression vector of Pichia pastoris and secreted in the yeast cultivation medium. The secretion amounts of S6K-lysozyme and S7-lysozyme are about 60% of that of wild-type lysozyme; Gallus gallus [Xu 2004]
- abomasum; Bos taurus [Pahud 1982]
- alimentary canal; Rhodnius prolixus [Ursic-Bedoya 2008]
- blood; Scophthalmus maximus [Yu 2013]
- blood (contains exclusively g-type lysozyme); Salmo salar [Myrnes 2013]
- blood (high expression of isoform LysC); Acipenser dabryanus [Zhang 2018]
- blood plasma; Schistocerca gregaria, Hippoglossus hippoglossus [Elmogy 2015, Bresolin de Souza 2016]
- body wall; Apostichopus japonicus [Li 2018]
- brain; Scophthalmus maximus, Acipenser dabryanus, Penaeus penicillatus [Yu 2013, Zhang 2018, Cai 2019]
- cartilage; Bos taurus, Canis lupus familiaris [Guenther 1974, Moss 1997]
- coelomocyte; Apostichopus japonicus [Li 2018]
- commercial preparation; Gallus gallus [Wu 2008, Takezawa 2008, Chaudhary 2009, Krupyanskii 2011, Moghadam 2011, Evran 2010, Held 2014, Liburdi 2012, Dang 2013, Ernest 2014, Sziegat 2012, Navarra 2013, Moghadam 2012, Derde 2014, Lian 2012, Tegl 2016]
- commercial preparation (purified); Gallus gallus [Ito 2010]
- egg; Ceratitis capitata, Rhea americana, Gallus gallus [Fernandez-Sousa 1977, Pooart 2005, Subbaraman 2010, Floros 2017, Yang 2019]
- egg white; Gallus gallus, Nilssonia gangetica, Anas platyrhynchos, Anser sp., Tequatrovirus T4, Pelodiscus sinensis, Chelonia mydas, Amyda cartilaginea, Struthio camelus, Anser anser, Alopochen aegyptiaca, Aix sponsa [Tomizawa 1994, Matthias 1982, Ries-Kautt 1989, Fernandez-Sousa 1978, Gayen 1977, Yonath 1977a, Wang 1991, Hermann 1970, Canfield 1971, Van den Berg 1999, Bernard 1990, Shu 1998, Mande 2000, Ueda 1991, Van Damme 1994, Fischer 1992, Denton 1991, Kato 1992, Deshpande 2005, Pechkova 2005, Brinkmann 2006, Lopez-Jaramillo 2005, Pooart 2005, Callewaert 2005, Nakimbugwe 2006a]
- egg white; further papers [Higman 2004, Curcio 2005, van de Weert 2004, Su 2006, Park 2006, Smeller 2006, Desai 2006, Cheng 2006, Razavet 2007, Thammasirirak 2006, Manas 2006, Yaghoubi 2007, Nakimbugwe 2006b, Chhabra 2007, Shashilov 2008, Hirakawa 2006, Nohara 2007, Altintas 2007, Lerbret 2007, Zhang 2006, Chang 2006, Chijiiwa 2006, Yang 2008, Chen 2009, Yum 2009]
- egg white; further papers [Kawamura 2008b, Desfougeres 2008, Hirakawa 2008, Siritapetawee 2009, Wang 2009a, Kyomuhendo 2008, Iwai 2008, Chaudhary 2009, Wang 2009b, Matsuoka 2009, Raccosta 2010, Wolman 2010, da Silva Freitas 2010, Ganguli 2009, Chakraborti 2010, Byrne 2010, Ansari 2010, Ito 2010, Krupyanskii 2011, Moghadam 2011, Evran 2010, Calderon 2011, Held 2014, Liburdi 2012, Dang 2013]
- egg white; further papers [Ernest 2014, Sziegat 2012, Navarra 2013, Kawamura 2012, Moghadam 2012, Derde 2014, Lian 2012, Langley 2017, Atakisi 2018, Langley 2018, Wu 2019, Guan 2019, Sheng 2016, Oliveira Silva 2015, Tegl 2016]
- eye; Acipenser dabryanus [Zhang 2018]
- eye (weak enzyme expression in the conjuctival sample, strong expression in the lacrimal gland sample); Homo sapiens [Huang 2011]
- eyestalk (lowest expression); Penaeus penicillatus [Cai 2019]
- fat body; Musca domestica, Rhodnius prolixus, Harmonia axyridis [Ren 2009, Ursic-Bedoya 2008, Beckert 2016]
- fat body (of adult female); Anopheles gambiae [Paskewitz 2008]
- fat body (of larvae. 1 h after infection with Pseudomonas aeruginosa, increase in lysozyme content is detecable, with a significant decrease after a prolonged infection time); Galleria mellonella [Andrejko 2008]
- fat body (predominant expression after injection of bacteria); Rhodnius prolixus [Ursic-Bedoya 2008]
- foot; Ruditapes philippinarum [Ding 2014]
- gastric juice; Bos taurus [Pahud 1982]
- gastric mucosa (3 lysozymes c); Bos taurus [Dobson 1984]
- gastrointestinal tract; Ruditapes philippinarum, Suncus murinus [Ding 2014, Takemi 2019]
- germ; Triticum aestivum [Audy 1988]
- gill; Ruditapes philippinarum, Scophthalmus maximus, Acipenser dabryanus, Penaeus penicillatus [Ding 2014, Yu 2013, Zhang 2018, Cai 2019]
- gill (constitutively expressed); Larimichthys crocea [Zheng 2006]
- gill (contains exclusively g-type lysozyme); Salmo salar [Myrnes 2013]
- gill (high mRNA expression); Penaeus monodon [Xing 2008]
- gill (highest expression); Cristaria plicata [Dai 2015]
- gut; Ornithodoros moubata, Harmonia axyridis [Kopacek 1999, Beckert 2016]
- head; Harmonia axyridis [Beckert 2016]
- head kidney (contains c-type and g-type lysozymes); Salmo salar [Myrnes 2013]
- head kidney (high expression of isoforms LysG and LysC); Acipenser dabryanus [Zhang 2018]
- head kidney (low expression); Scophthalmus maximus [Yu 2013]
- headfoot muscle (11fold lower compared to expression in hepatopancreas); Oncomelania hupensis [Zhang 2012]
- headfoot muscle (low expression level, 1736fold lower compared to expression in hepatopancreas); Oncomelania hupensis [Zhang 2012]
- headfoot muscle (low expression level, 613fold lower compared to expression in hepatopancreas); Oncomelania hupensis [Zhang 2012]
- heart; Scophthalmus maximus, Acipenser dabryanus, Penaeus penicillatus [Yu 2013, Zhang 2018, Cai 2019]
- heart (constitutively expressed); Larimichthys crocea [Zheng 2006]
- hemocyte; Cristaria plicata [Dai 2015]
- hemocyte (high mRNA expression); Penaeus monodon [Xing 2008]
- hemocyte (highest activity); Ruditapes philippinarum [Ding 2014]
- hemocyte (highest expression); Penaeus penicillatus [Cai 2019]
- hemocyte (of larvae. 1 h after infection with Pseudomonas aeruginosa, increase in lysozyme content is detecable, with a significant decrease after a prolonged infection time); Galleria mellonella [Andrejko 2008]
- hemolymph (larvae); Heliothis virescens [Lockey 1996]
- hemolymph (of larvae. Increase in lysozyme level during the first 30 h after infection with Pseudomonas aeruginosa); Galleria mellonella [Andrejko 2008]
- hemolymph cell-free; Crassostrea virginica [Xue 2004]
- hepatopancreas; Penaeus penicillatus, Cristaria plicata [Cai 2019, Dai 2015]

References:
[Tomizawa 1994] Tomizawa, H.; Yamada, H.; Ueda, T.; Imoto, T. Isolation and characterization of 101-succinimide lysozyme that possesses the cyclic imide at Asp101-Gly102 (1994), Biochemistry, 33, 8770-8774.
[Matthias 1982] Matthias, P.D.; Renkawitz, R.; Grez, M.; Schutz, G. Transient expression of the chicken lysozyme gene after transfer into human cells (1982), EMBO J., 1, 1207-1212.
[Ries-Kautt 1989] Ries-Kautt, M.M.; Ducruix, A.F. Relative effectiveness of various ions on the solubility and crystal growth of lysozyme (1989), J. Biol. Chem., 264, 745-748.
[Audy 1988] Audy, P.; Trudel, J.; Asselin, A. Purification and characterization of a lysozyme from wheat germ (1988), Plant Sci., 58, 43-50.
[Dobson 1984] Dobson, D.E.; Prager, E.M.; Wilson, A.C. Stomach lysozymes of ruminants. I. Distribution and catalytic properties (1984), J. Biol. Chem., 259, 11607-11616.
[Lockey 1996] Lockey, T.D.; Ourth, D.D. Purification and characterization of lysozyme from hemolymph of Heliothis virescens larvae (1996), Biochem. Biophys. Res. Commun., 220, 502-508.
[Pahud 1982] Pahud, J.J.; Widmer, F. Calf rennet lysozyme (1982), Biochem. J., 201, 661-664.
[Sidhan 1981] Sidhan, V.; Gurnani, S. Isolation and characterization of multiple forms of rat liver lysozymes (1981), Agric. Biol. Chem., 45, 1817-1823.
[Fernandez-Sousa 1978] Fernandez-Sousa, J.M.; Perez-Castells R.; Rodriguez, R. A simple, one-step chromatographic procedure for the purification of lysozyme (1978), Biochim. Biophys. Acta, 523, 430-434.
[Gayen 1977] Gayen, S.K.; Som, S.; Sinha, N.K.; Sen, A. Lysozymes in egg whites of toroises and turtle. Purification and properties of egg white lysozyme of Trionyx gangeticus cuvier (1977), Arch. Biochem. Biophys., 183, 432-442.
[Yonath 1977a] Yonath, A.; Sielecki, A.; Moult, J.; Podjarny, A.; Traub, W. Crystallographic studies of protein denaturation and renaturation. 1. Effects of denaturants on volume and X-ray pattern of cross-linked triclinic lysozyme crystals (1977), Biochemistry, 16, 1413-1417.
[Fernandez-Sousa 1977] Fernandez-Sousa, J.M.; Gavilanse, J.G.; Municio, A.M.; Perez-Arando, A.; Rodriguez, R. Lysozyme from the insect Ceratitis capitata eggs (1977), Eur. J. Biochem., 72, 25-33.
[Raghunathan 1976] Raghunathan, R.; Shantoo, G. Structure-activity studies on mammalian tissue lytic enzymes: chemical characterization and substrate specificity of rat kidney nuclear lysozyme (1976), Int. J. Pept. Protein Res., 8, 349-356.
[Wang 1991] Wang, S.L.; Murao, S.; Arai, M. Inhibition of lysozyme activity by acidic polymers (1991), Agric. Biol. Chem., 55, 1401-1402.
[Guenther 1974] Guenther, H.L.; Sorgente, N.; Guenther, H.E.; Eisenstein, R.; Kuettner, K.E. Lysozyme in preosseous cartilage. VI. Purification, characterization and localization of mammalian cartilage lysozyme (1974), Biochim. Biophys. Acta, 372, 321-334.
[Hermann 1970] Hermann, J.; Jolles, J. The primary structure of duck egg-white lysozyme II (1970), Biochim. Biophys. Acta, 200, 178-179.
[Canfield 1971] Canfield, R.E.; Kammerman, S.; Sobel, J.H.; Morgan, F.J. Primary structure of lysozymes from man and goose (1971), Nature New Biol., 232, 16-17.
[Van den Berg 1999] Van den Berg, B.; Chung, E.W.; Robinson, C.V.; Dobson, C.M. Characterization of the dominant oxidative folding intermediate of hen lysozyme (1999), J. Mol. Biol., 290, 781-796.
[Bernard 1990] Bernard, M.; Canioni, P.; Cozzone, P.; Berthou, J.; Jolles, P. Effect of inhibitors on conformational changes in hen lysozyme around thermal transition point in solution and solid state (1990), Int. J. Protein Res., 36, 46-55.
[Shu 1998] Shu, Y.; Maki, S.; Nakamura, S.; Kato, A. Double-glycosylated lysozyme at positions 19 and 49 constructed by genetic modification and its surface functional properties (1998), J. Agric. Food Chem., 46, 2433-2438.
[Kopacek 1999] Kopacek, P.; Vogt, R.; Jindrak, L.; Weise, C.; Safarik, I. Purification and characterization of the lysozyme from the gut of the soft tick Ornithodoros moubata (1999), Insect Biochem. Mol. Biol., 29, 989-997.
[Mande 2000] Mande, S.C.; Sobhia, M.E. Structural characterization of protein-denaturant interactions: Crystal structures of hen egg-white lysozyme in complex with DMSO and guanidinium chloride (2000), Protein Eng., 13, 133-141.
[Croux 1992] Croux, C.; Canard, B.; Goma, G.; Sucaille, P. Purification and characterization of an extracellular muramidase of Clostridium acetobutylicum ATCC 824 that acts on non-N-acetylated peptidoglycan (1992), Appl. Environ. Microbiol., 58, 1075-1081.
[Ueda 1991] Ueda, T.; Yamada, H.; Sakamoto, N.; Abe, Y.; Kawano, K.; Terada, Y.; Imoto, T. Preparations and properties of a lysozyme derivative in which two domains are cross-linked intramolecularly between Trp62 and Asp101 (1991), J. Biochem., 110, 719-725.
[Moss 1997] Moss, J.M.; Van Damme, M.P.I.; Murphy, W.H.; Stanton, P.G.; Thomas, P.; Preston, B.N. Purification, characterization, and biosynthesis of bovine cartilage lysozyme isoforms (1997), Arch. Biochem. Biophys., 339, 172-182.
[Van Damme 1994] Van Damme, M.P.I.; Moss, J.M.; Murphy, W.H.; Preston, B.N. Binding properties of glycosaminoglucans to lysozyme - Effect of salt and molecular weight (1994), Arch. Biochem. Biophys., 310, 16-24.
[Fischer 1992] Fischer, B.; Summer, I.; Goodenough, P. Analysis of catalytic properties of hen egg white lysozyme during renaturation from denatured and reduced material (1992), Arch. Biochem. Biophys., 298, 361-364.
[Denton 1991] Denton, M.E.; Scheraga, H.A. Spectroscopic, immunochemical, and thermodynamic properties of carboxymethyl(Cys6, Cys127)-hen egg white lysozyme (1991), J. Protein Chem., 10, 213-232.
[Kato 1992] Kato, A.; Tanimoto, S.; Muraki, Y.; Kobayashi, K.; Kumagai, I. Structural and functional properties of hen egg-white lysozyme deamidated by protein engineering (1992), Biosci. Biotechnol. Biochem., 56, 1424-1428.
[Deshpande 2005] Deshpande, A.; Nimsadkar, S.; Mande, S.C. Effect of alcohols on protein hydration: crystallographic analysis of hen egg-white lysozyme in the presence of alcohols (2005), Acta Crystallogr. Sect. D, 61, 1005-1008.
[Pechkova 2005] Pechkova, E.; Sivozhelezov, V.; Tropiano, G.; Fiordoro, S.; Nicolini, C. Comparison of lysozyme structures derived from thin-film-based and classical crystals (2005), Acta Crystallogr. Sect. D, 61, 803-808.
[Brinkmann 2006] Brinkmann, C.; Weiss, M.S.; Weckert, E. The structure of the hexagonal crystal form of hen egg-white lysozyme (2006), Acta Crystallogr. Sect. D, 62, 349-355.
[Lopez-Jaramillo 2005] Lopez-Jaramillo, F.J.; Perez-Banderas, F.; Hernandez-Mateo, F.; Santoyo-Gonzalez, F. Production, crystallization and X-ray characterization of chemically glycosylated hen egg-white lysozyme (2005), Acta Crystallogr. Sect. F, 61, 435-438.
[Xu 2004] Xu, X.; Kashima, O.; Saito, A.; Azakami, H.; Kato, A. Structural and functional properties of chicken lysozyme fused serine-rich heptapeptides at the C-terminus (2004), Biosci. Biotechnol. Biochem., 68, 1273-1278.
[Pooart 2005] Pooart, J.; Torikata, T.; Araki, T. Enzymatic properties of rhea lysozyme (2005), Biosci. Biotechnol. Biochem., 69, 103-112.
[Xue 2004] Xue, Q.; Schey, K.L.; Volety, A.K.; Chu, F.E.; La Peyre, J.F. Purification and characterization of lysozyme from plasma of the eastern oyster (Crassostrea irginica) (2004), Comp. Biochem. Physiol. B, 139B, 11-25.
[Callewaert 2005] Callewaert, L.; Masschalck, B.; Deckers, D.; Nakimbugwe, D.; Atanassova, M.; Aertsen, A.; Michiels, C.W. Purification of Ivy, a lysozyme inhibitor from Escherichia coli, and characterization of its specificity for various lysozymes (2005), Enzyme Microb. Technol., 37, 205-211.
[Nakimbugwe 2006a] Nakimbugwe, D.; Masschalck, B.; Deckers, D.; Callewaert, L.; Aertsen, A.; Michiels, C.W. Cell wall substrate specificity of six different lysozymes and lysozyme ihibitory activity of bacterial extracts (2006), FEMS Microbiol. Lett., 259, 41-46.
[Higman 2004] Higman, V.A.; Boyd, J.; Smith, L.J.; Redfield, C. Asparagine and glutamine side-chain conformation in solution and crystal: a comparison for hen egg-white lysozyme using residual dipolar couplings (2004), J. Biomol. NMR, 30, 327-346.
[Curcio 2005] Curcio, E.; Simone, S.; di Profio, G.; Drioli, E.; Cassetta, A.; Lamba, D. Membrane crystallization of lysozyme under forced solution flow (2005), J. Membr. Sci., 257, 134-143.
[van de Weert 2004] van de Weert, M.; Andersen, M.B.; Frokjaer, S. Complex coacervation of lysozyme and heparin: complex characterization and protein stability (2004), Pharm. Res., 21, 2354-2359.
[Su 2006] Su, C.; Chiang, B.H. Partitioning and purification of lysozyme from chicken egg white using aqueous two-phase system (2006), Proc. Biochem., 41, 257-263.
[Park 2006] Park, W.K.; Chung, J.W.; Kim, Y.K.; Chung, S.C.; Kho, H.S. Influences of animal mucins on lysozyme activity in solution and on hydroxyapatite surfaces (2006), Arch. Oral Biol., 51, 861-869.
[Zheng 2006] Zheng, Q.; Gong, T.; Sun, X.; Zhang, Z.R. Synthesis, characterization and in vitro evaluation of triptolide-lysozyme conjugate for renal targeting delivery of triptolide (2006), Arch. Pharm. Res., 29, 1164-1170.
[Smeller 2006] Smeller, L.; Meersman, F.; Heremans, K. Refolding studies using pressure: the folding landscape of lysozyme in the pressure-temperature plane (2006), Biochim. Biophys. Acta, 1764, 497-505.
[Desai 2006] Desai, A.; Lee, C.; Sharma, L.; Sharma, A. Lysozyme refolding with cyclodextrins: structure-activity relationship (2006), Biochimie, 88, 1435-1445.
[Cheng 2006] Cheng, Y.C.; Lobo, R.F.; Sandler, S.I.; Lenhoff, A.M. Kinetics and equilibria of lysozyme precipitation and crystallization in concentrated ammonium sulfate solutions (2006), Biotechnol. Bioeng., 94, 177-188.
[Razavet 2007] Razavet, M.; Artero, V.; Cavazza, C.; Oudart, Y.; Lebrun, C.; Fontecilla-Camps, J.C.; Fontecave, M. Tricarbonylmanganese(I)-lysozyme complex: a structurally characterized organometallic protein (2007), Chem. Commun. (Camb. ), 27, 2805-2807.
[Thammasirirak 2006] Thammasirirak, S.; Ponkham, P.; Preecharram, S.; Khanchanuan, R.; Phonyothee, P.; Daduang, S.; Srisomsap, C.; Araki, T.; Svasti, J. Purification, characterization and comparison of reptile lysozymes (2006), Comp. Biochem. Physiol. C, 143, 209-217.
[Manas 2006] Manas, P.; Munoz, B.; Sanz, D.; Condon, S. Inactivation of lysozyme by ultrasonic waves under pressure at different temperatures (2006), Enzyme Microb. Technol., 39, 1177-1182.
[Yaghoubi 2007] Yaghoubi, H.; Khajeh, K.; Hosseinkhani, S.; Ranjbar, B.; Naderi-Manesh, H. Application of zero-length cross-linking to form lysozyme, horseradish peroxidase and lysozyme-peroxidase dimers: Activity and stability (2007), Int. J. Biol. Macromol., 41, 624-630.
[Nakimbugwe 2006b] Nakimbugwe, D.; Masschalck, B.; Atanassova, M.; Zewdie-Bosuener, A.; Michiels, C.W. Comparison of bactericidal activity of six lysozymes at atmospheric pressure and under high hydrostatic pressure (2006), Int. J. Food Microbiol., 108, 355-363.
[Chhabra 2007] Chhabra, S.; Sachdeva, V.; Singh, S. Influence of end groups on in vitro release and biological activity of lysozyme from a phase-sensitive smart polymer-based in situ gel forming controlled release drug delivery system (2007), Int. J. Pharm., 342, 72-77.
[Shashilov 2008] Shashilov, V.A.; Lednev, I.K. 2D Correlation deep UV resonance Raman spectroscopy of early events of lysozyme fibrillation: kinetic mechanism and potential interpretation pitfalls (2008), J. Am. Chem. Soc., 130, 309-317.
[Hirakawa 2006] Hirakawa, H.; Kawahara, Y.; Ochi, A.; Muta, S.; Kawamura, S.; Torikata, T.; Kuhara, S. Construction of enzyme-substrate complexes between hen egg-white lysozyme and N-acetyl-D-glucosamine hexamer by systematic conformational search and molecular dynamics simulation (2006), J. Biochem., 140, 221-227.
[Nohara 2007] Nohara, D.; Hizikata, H.; Asami, O. Enhancement of the activity of renatured lysozyme by protein disulfide isomerase (2007), J. Biosci. Bioeng., 104, 235-237.
[Altintas 2007] Altintas, E.B.; Tuezmen, N.; Candan, N.; Denizli, A. Use of magnetic poly(glycidyl methacrylate) monosize beads for the purification of lysozyme in batch system (2007), J. Chromatogr. B, 853, 105-113.
[Lerbret 2007] Lerbret, A.; Bordat, P.; Affouard, F.; Hedoux, A.; Guinet, Y.; Descamps, M. How do trehalose, maltose, and sucrose influence some structural and dynamical properties of lysozyme? Insight from molecular dynamics simulations (2007), J. Phys. Chem. B, 111, 9410-9420.
[Zhang 2006] Zhang, G.; Darius, S.; Smith, S.R.; Ritchie, S.J. In vitro inhibitory effect of hen egg white lysozyme on Clostridium perfringens type A associated with broiler necrotic enteritis and its alpha-toxin production (2006), Lett. Appl. Microbiol., 42, 138-143.
[Chang 2006] Chang, Y.; Chu, L.; Tsai, J.; Chiu, S. Kinetic study of immobilized lysozyme on the extrudate-shaped NaY zeolite (2006), Process Biochem., 41, 1864-1874.
[Chijiiwa 2006] Chijiiwa, Y.; Kawamura, S.; Torikata, T.; Araki, T. Amino acid sequence and activity of green turtle (Chelonia mydas) lysozyme (2006), Protein J., 25, 336-344.
[Yang 2008] Yang, G.; Gao, Y.; Feng, J.; Huang, Y.; Li, S.; Liu, Y.; Liu, C.; Fan, M.; Shen, B.; Shao, N. C-terminus of TRAP in Staphylococcus can enhance the activity of lysozyme and lysostaphin (2008), Acta Biochim. Biophys. Sin., 40, 452-458.
[Chen 2009] Chen, F.F.; Tang, Y.N.; Wang, S.L.; Gao, H.W. Binding of brilliant red compound to lysozyme: insights into the enzyme toxicity of water-soluble aromatic chemicals (2009), Amino Acids, 36, 399-407.
[Zhang 2009] Zhang, Y.; Huang, J.; Zhou, B.; Zhang, C.; Liu, W.; Miao, X.; Huang, Y. Up-regulation of lysozyme gene expression during metamorphosis and immune challenge of the cotton bollworm, Helicoverpa armigera (2009), Arch. Insect Biochem. Physiol., 70, 18-29.
[Yum 2009] Yum, S.; Kim, M.J.; Xu, Y.; Jin, X.L.; Yoo, H.Y.; Park, J.W.; Gong, J.H.; Choe, K.M.; Lee, B.L.; Ha, N.C. Structural basis for the recognition of lysozyme by MliC, a periplasmic lysozyme inhibitor in Gram-negative bacteria (2009), Biochem. Biophys. Res. Commun., 378, 244-248.
[Wu 2008] Wu, X.; Narsimhan, G. Effect of surface concentration on secondary and tertiary conformational changes of lysozyme adsorbed on silica nanoparticles (2008), Biochim. Biophys. Acta, 1784, 1694-1701.
[Kawamura 2008b] Kawamura, S.; Ohkuma, M.; Chijiiwa, Y.; Kohno, D.; Nakagawa, H.; Hirakawa, H.; Kuhara, S.; Torikata, T. Role of disulfide bonds in goose-type lysozyme (2008), FEBS J., 275, 2818-2830.
[Andrejko 2008] Andrejko, M.; Mizerska-Dudka, M.; Jakubowicz, T. Changes in Galleria mellonella lysozyme level and activity during Pseudomonas aeruginosa infection (2008), Folia Microbiol. (Praha), 53, 147-151.
[Paskewitz 2008] Paskewitz, S.M.; Li, B.; Kajla, M.K. Cloning and molecular characterization of two invertebrate-type lysozymes from Anopheles gambiae (2008), Insect Mol. Biol., 17, 217-225.
[Desfougeres 2008] Desfougeres, Y.; Lechevalier, V.; Pezennec, S.; Artzner, F.; Nau, F. Dry-heating makes hen egg white lysozyme an efficient foaming agent and enables its bulk aggregation (2008), J. Agric. Food Chem., 56, 5120-5128.
[Hirakawa 2008] Hirakawa, H.; Ochi, A.; Kawahara, Y.; Kawamura, S.; Torikata, T.; Kuhara, S. Catalytic reaction mechanism of goose egg-white lysozyme by molecular modelling of enzyme-substrate complex (2008), J. Biochem., 144, 753-761.
[Siritapetawee 2009] Siritapetawee, J.; Thammasirirak, S.; Robinson, R.C.; Yuvaniyama, J. The 1.9 A X-ray structure of egg-white lysozyme from Taiwanese soft-shelled turtle (Trionyx Sinensis Wiegmann) exhibits structural differences from the standard chicken-type lysozyme (2009), J. Biochem., 145, 193-198.
[Takezawa 2008] Takezawa, A.; Ohshima, Y.; Sudo, T.; Asami, O.; Nohara, D. Renaturation of lysozyme with a protein disulfide isomerase chaperone results in enzyme super activity (2008), J. Biosci. Bioeng., 106, 503-506.
[Wang 2009a] Wang, S.S.; Chao, H.S.; Liu, H.L.; Liu, H.S. Stability of hen egg white lysozyme during denaturation is enhanced by pretreatment with supercritical carbon dioxide (2009), J. Biosci. Bioeng., 107, 355-359.
[Ren 2009] Ren, Q.; Zhao, X.; Wang, J. Molecular characterization and expression analysis of a chicken-type lysozyme gene from housefly (Musca domestica) (2009), J. Genet. Genomics, 36, 7-16.
[Ursic-Bedoya 2008] Ursic-Bedoya, R.J.; Nazzari, H.; Cooper, D.; Triana, O.; Wolff, M.; Lowenberger, C. Identification and characterization of two novel lysozymes from Rhodnius prolixus, a vector of Chagas disease (2008), J. Insect Physiol., 54, 593-603.
[Kyomuhendo 2008] Kyomuhendo, P.; Nilsen, I.W.; Brandsdal, B.O.; Smalas, A.O. Structural evidence for lack of inhibition of fish goose-type lysozymes by a bacterial inhibitor of lysozyme (2008), J. Mol. Model., 14, 777-788.
[Iwai 2008] Iwai, W.; Yagi, D.; Ishikawa, T.; Ohnishi, Y.; Tanaka, I.; Niimura, N. Crystallization and evaluation of hen egg-white lysozyme crystals for protein pH titration in the crystalline state (2008), J. Synchrotron Radiat., 15, 312-315.
[Xing 2008] Xing, Y.; Feng-Ying, G.; Qing-Mei, Z.; Jun-Jie, B.; Huan, W.; Hai-Hua, L.; Qing, J. Cloning and characterization of the tiger shrimp lysozyme (2008), Mol. Biol. Rep., 36, 1239-1246.
[Chaudhary 2009] Chaudhary, N.; Nagaraj, R. Hen lysozyme amyloid fibrils induce aggregation of erythrocytes and lipid vesicles (2009), Mol. Cell. Biochem., 328, 209-215.
[Wang 2009b] Wang, G.; Dong, X.; Sun, Y. The role of disulfide bond formation in the conformational folding kinetics of denatured/reduced lysozyme (2009), Biochem. Eng. J., 46, 7-11.
[Matsuoka 2009] Matsuoka, T.; Hamada, H.; Matsumoto, K.; Shiraki, K. Indispensable structure of solution additives to prevent inactivation of lysozyme for heating and refolding (2009), Biotechnol. Prog., 25, 1515-1524.
[Raccosta 2010] Raccosta, S.; Manno, M.; Bulone, D.; Giacomazza, D.; Militello, V.; Martorana, V.; Biagio, P. Irreversible gelation of thermally unfolded proteins: structural and mechanical properties of lysozyme aggregates (2010), Eur. Biophys. J., 39, 1007-1017.
[Wolman 2010] Wolman, F.; Copello, G.; Mebert, A.; Targovnik, A.; Miranda, M.; Navarro del Canizo, A.; Diaz, L.; Cascone, O. Egg white lysozyme purification with a chitin-silica-based affinity chromatographic matrix (2010), Eur. Food Res. Technol., 231, 181-188.
[da Silva Freitas 2010] da Silva Freitas, D.; Abrahao-Neto, J. Biochemical and biophysical characterization of lysozyme modified by PEGylation (2010), Int. J. Pharm., 392, 111-117.
[Ganguli 2009] Ganguli, S.; Yoshimoto, K.; Tomita, S.; Sakuma, H.; Matsuoka, T.; Shiraki, K.; Nagasaki, Y. Regulation of lysozyme activity based on thermotolerant protein/smart polymer complex formation (2009), J. Am. Chem. Soc., 131, 6549-6553.
[Subbaraman 2010] Subbaraman, L.N.; Jones, L. Kinetics of lysozyme activity recovered from conventional and silicone hydrogel contact lens materials (2010), J. Biomat. Sci. Polym. Ed., 21, 343-358.
[Chakraborti 2010] Chakraborti, S.; Chatterjee, T.; Joshi, P.; Poddar, A.; Bhattacharyya, B.; Singh, S.P.; Gupta, V.; Chakrabarti, P. Structure and activity of lysozyme on binding to ZnO nanoparticles (2010), Langmuir, 26, 3506-3513.
[Byrne 2010] Byrne, N.; Angell, C.A. The solubility of hen lysozyme in ethylammonium nitrate/H2O mixtures and a novel approach to protein crystallization (2010), Molecules, 15, 793-803.
[Ansari 2010] Ansari, M.A.; Zubair, S.; Atif, S.M.; Kashif, M.; Khan, N.; Rehan, M.; Anwar, T.; Iqbal, A.; Owais, M. Identification and characterization of molten globule-like state of hen egg-white lysozyme in presence of salts under alkaline conditions (2010), Protein Pept. Lett., 17, 11-17.
[Ito 2010] Ito, L.; Shiraki, K.; Yamaguchi, H. Amino acids and glycine ethyl ester as new crystallization reagents for lysozyme (2010), Acta Crystallogr. Sect. F, 66, 750-754.
[Krupyanskii 2011] Krupyanskii, Y.; Knox, P.; Loiko, N.; Abdulnasirov, E.; Korotina, O.; Stepanov, S.; Zakharova, N.; Nikolaev, Y.; El-Registan, G.; Rubin, A. Influence of chemical chaperones on the properties of lysozyme and the reaction center protein from Rhodobacter sphaeroides (2011), Biofizika, 56, 8-23.
[Moghadam 2011] Moghadam, T.T.; Ranjbar, B.; Khajeh, K.; Etezad, S.M.; Khalifeh, K.; Ganjalikhany, M.R. Interaction of lysozyme with gold nanorods: conformation and activity investigations (2011), Int. J. Biol. Macromol., 49, 629-636.
[Huang 2011] Huang, P.; Li, W.S.; Xie, J.; Yang, X.M.; Jiang, D.K.; Jiang, S.; Yu, L. Characterization and expression of HLysG2, a basic goose-type lysozyme from the human eye and testis (2011), Mol. Immunol., 48, 524-531.
[Yang 2011] Yang, B.; Wang, J.; Tang, B.; Liu, Y.; Guo, C.; Yang, P.; Yu, T.; Li, R.; Zhao, J.; Zhang, L.; Dai, Y.; Li, N. Characterization of bioactive recombinant human lysozyme expressed in milk of cloned transgenic cattle (2011), PLoS ONE, 6, e17593.
[Evran 2010] Evran, S.; Yasa, I.; Telefoncu, A. Modification of lysozyme with oleoyl chloride for broadening the antimicrobial specificity (2010), Prep. Biochem. Biotechnol., 40, 316-325.
[Calderon 2011] Calderon, C.; Abuin, E.; Lissi, E.; Montecinos, R. Effect of human serum albumin on the kinetics of 4-methylumbelliferyl-beta-D-N-N'-N'' triacetylchitotrioside hydrolysis catalyzed by hen egg white lysozyme (2011), Protein J., 30, 367-373.
[Held 2014] Held, J.; van Smaalen, S. The active site of hen egg-white lysozyme: flexibility and chemical bonding (2014), Acta Crystallogr. Sect. D, 70, 1136-1146.
[Liburdi 2012] Liburdi, K.; Straniero, R.; Benucci, I.; Vittoria Garzillo, A.M.; Esti, M. Lysozyme immobilized on micro-sized magnetic particles: kinetic parameters at wine pH (2012), Appl. Biochem. Biotechnol., 166, 1736-1746.
[Dang 2013] Dang, L.P.; Fang, W.Z.; Li, Y.; Wang, Q.; Xiao, H.Z.; Wang, Z.Z. Ionic liquid-induced structural and activity changes in hen egg white lysozyme (2013), Appl. Biochem. Biotechnol., 169, 290-300.
[Ernest 2014] Ernest, V.; Gajalakshmi, S.; Mukherjee, A.; Chandrasekaran, N. Enhanced activity of lysozyme-AgNP conjugate with synergic antibacterial effect without damaging the catalytic site of lysozyme (2014), Artif. Cells Nanomed. Biotechnol., 42, 336-343.
[Baskova 2012] Baskova, I.; Kharitonova, O.; Zavalova, L. Lysozyme activity of the salivary gland secretion of the medicinal leeches H. verbana, H. medicinalis, and H. orientalis (2012), Biochemistry (Moscow), 6, 138-143.
[Sziegat 2012] Sziegat, F.; Silvers, R.; Haehnke, M.; Jensen, M.R.; Blackledge, M.; Wirmer-Bartoschek, J.; Schwalbe, H. Disentangling the coil: modulation of conformational and dynamic properties by site-directed mutation in the non-native state of hen egg white lysozyme (2012), Biochemistry, 51, 3361-3372.
[Navarra 2013] Navarra, G.; Troia, F.; Militello, V.; Leone, M. Characterization of the nucleation process of lysozyme at physiological pH: primary but not sole process (2013), Biophys. Chem., 177-178, 24-33.
[Kawamura 2012] Kawamura, S.; Toshima, G.; Chijiiwa, Y.; Torikata, T.; Araki, T. Amino acid sequence of Egyptian goose egg-white lysozyme and effects of amino acid substitution on the enzymatic activity (2012), Biosci. Biotechnol. Biochem., 76, 691-698.
[Zhang 2012] Zhang, S.; Zhu, D.; Chang, M.; Zhao, Q.; Jiao, R.; Huang, B.; Fu, J.; Liu, Z.; Nie, P. Three goose-type lysozymes in the gastropod Oncomelania hupensis: cDNA sequences and lytic activity of recombinant proteins (2012), Dev. Comp. Immunol., 36, 241-246.
[Myrnes 2013] Myrnes, B.; Seppola, M.; Johansen, A.; Overb?, K.; Callewaert, L.; Vanderkelen, L.; Michiels, C.W.; Nilsen, I.W. Enzyme characterisation and gene expression profiling of Atlantic salmon chicken- and goose-type lysozymes (2013), Dev. Comp. Immunol., 40, 11-19.
[Bathige 2013] Bathige, S.D.; Umasuthan, N.; Kasthuri, S.R.; Whang, I.; Lim, B.S.; Nam, B.H.; Lee, J. A bifunctional invertebrate-type lysozyme from the disk abalone, Haliotis discus discus: genome organization, transcriptional profiling and biological activities of recombinant protein (2013), Dev. Comp. Immunol., 41, 282-294.
[Ding 2014] Ding, J.; Wang, R.; Yang, F.; Zhao, L.; Qin, Y.; Zhang, G.; Yan, X. Identification and characterization of a novel phage-type like lysozyme from Manila clam, Ruditapes philippinarum (2014), Dev. Comp. Immunol., 47, 81-89.
[Yu 2013] Yu, L.P.; Sun, B.G.; Li, J.; Sun, L. Characterization of a c-type lysozyme of Scophthalmus maximus: expression, activity, and antibacterial effect (2013), Fish Shellfish Immunol., 34, 46-54.
[Moghadam 2012] Moghadam, T.T.; Ranjbar, B.; Khajeh, K. Conformation and activity of lysozyme on binding to two types of gold nanorods: a comparative study (2012), Int. J. Biol. Macromol., 51, 91-96.
[Derde 2014] Derde, M.; Guerin-Dubiard, C.; Lechevalier, V.; Cochet, M.F.; Jan, S.; Baron, F.; Gautier, M.; Vie, V.; Nau, F. Dry-heating of lysozyme increases its activity against Escherichia coli membranes (2014), J. Agric. Food Chem., 62, 1692-1700.
[Lamppa 2013] Lamppa, J.W.; Tanyos, S.A.; Griswold, K.E. Engineering Escherichia coli for soluble expression and single step purification of active human lysozyme (2013), J. Biotechnol., 164, 1-8.
[Lian 2012] Lian, Z.; Ma, Z.; Wei, J.; Liu, H. Preparation and characterization of immobilized lysozyme and evaluation of its application in edible coatings (2012), Process Biochem., 47, 201-208.
[Langley 2017] Langley, D.; Crossett, B.; Schofield, P.; Jackson, J.; Zeraati, M.; Maltby, D.; Christie, M.; Burnett, D.; Brink, R.; Goodnow, C.; Christ, D. Structural basis of antigen recognition Crystal structure of duck egg lysozyme (2017), Acta Crystallogr. Sect. D, 73, 910-920 .
[Atakisi 2018] Atakisi, H.; Moreau, D.; Thorne, R. Effects of protein-crystal hydration and temperature on side-chain conformational heterogeneity in monoclinic lysozyme crystals (2018), Acta Crystallogr. Sect. D, 74, 264-278 .
[Langley 2018] Langley, D.B.; Christ, D. Crystal structure of duck egg lysozyme isoform II (DEL-II) (2018), BMC Struct. Biol., 18, 10 .
[Takemi 2019] Takemi, S.; Ojima, S.; Tanaka, T.; Sakai, T.; Sakata, I. Identification and characterization of an antimicrobial peptide, lysozyme, from Suncus murinus (2019), Cell Tissue Res., 376, 401-412 .
[Li 2018] Li, C.; Zhao, Y.; Liu, T.; Huang, J.; Zhang, Q.; Liu, B.; Xiao, S.; Wang, H.; Liu, B.; Wang, J.; Cong, L. The distribution and function characterization of the i type lysozyme from Apostichopus japonicus (2018), Fish Shellfish Immunol., 74, 419-425 .
[Zhang 2018] Zhang, S.; Xu, Q.; Boscari, E.; Du, H.; Qi, Z.; Li, Y.; Huang, J.; Di, J.; Yue, H.; Li, C.; Congiu, L.; Wei, Q. Characterization and expression analysis of g- and c-type lysozymes in Dabrys sturgeon (Acipenser dabryanus) (2018), Fish Shellfish Immunol., 76, 260-265 .
[Cai 2019] Cai, S.; Zhang, Y.; Wu, F.; Wu, R.; Yang, S.; Li, Y.; Xu, Y. Identification and functional characterization of a c-type lysozyme from Fenneropenaeus penicillatus (2019), Fish Shellfish Immunol., 88, 161-169 .
[Wu 2019] Wu, T.; Jiang, Q.; Wu, D.; Hu, Y.; Chen, S.; Ding, T.; Ye, X.; Liu, D.; Chen, J. What is new in lysozyme research and its application in food industry? A review (2019), Food Chem., 274, 698-709 .
[Guan 2019] Guan, Y.F.; Lai, S.Y.; Lin, C.S.; Suen, S.Y.; Wang, M.Y. Purification of lysozyme from chicken egg white using diatom frustules (2019), Food Chem., 286, 483-490 .
[Beckert 2016] Beckert, A.; Wiesner, J.; Schmidtberg, H.; Lehmann, R.; Baumann, A.; Vogel, H.; Vilcinskas, A. Expression and characterization of a recombinant i-type lysozyme from the harlequin ladybird beetle Harmonia axyridis (2016), Insect Mol. Biol., 25, 202-215 .
[Sheng 2016] Sheng, L.; Wang, J.; Huang, M.; Xu, Q.; Ma, M. The changes of secondary structures and properties of lysozyme along with the egg storage (2016), Int. J. Biol. Macromol., 92, 600-606 .
[Elmogy 2015] Elmogy, M.; Bassal, T.T.; Yousef, H.A.; Dorrah, M.A.; Mohamed, A.A.; Duvic, B. Isolation, characterization, kinetics, and enzymatic and nonenzymatic microbicidal activities of a novel c-type lysozyme from plasma of Schistocerca gregaria (Orthoptera Acrididae) (2015), J. Insect Sci., 15, 57 .
[Bresolin de Souza 2016] Bresolin de Souza, K.; Asker, N.; Joensson, E.; Foerlin, L.; Sturve, J. Increased activity of lysozyme and complement system in Atlantic halibut exposed to elevated CO2 at six different temperatures (2016), Mar. Environ. Res., 122, 143-147 .
[Dai 2015] Dai, W.; Wu, D.; Zhang, M.; Wen, C.; Xie, Y.; Hu, B.; Jian, S.; Zeng, M.; Tao, Z. Molecular cloning and functional characterization of a novel i-type lysozyme in the freshwater mussel Cristaria plicata (2015), Microbiol. Immunol., 59, 744-755 .
[Oliveira Silva 2015] Oliveira Silva, C.; Petersen, S.B.; Pinto Reis, C.; Rijo, P.; Molpeceres, J.; Vorum, H.; Neves-Petersen, M.T. Lysozyme photochemistry as a function of temperature. The protective effect of nanoparticles on lysozyme photostability (2015), PLoS ONE, 10, e0144454 .
[Floros 2017] Floros, S.; Liakopoulou-Kyriakides, M.; Karatasos, K.; Papadopoulos, G.E. Frequency dependent non-thermal effects of oscillating electric fields in the microwave region on the properties of a solvated lysozyme system A molecular dynamics study (2017), PLoS ONE, 12, e0169505 .
[Yang 2019] Yang, T.; Lesnierowski, G. Changes in selected physicochemical properties of lysozyme modified with a new method using microwave field and oxidation (2019), PLoS ONE, 14, e0213021 .
[Tegl 2016] Tegl, G.; Oehlknecht, C.; Vielnascher, R.; Rollett, A.; Hofinger-Horvath, A.; Kosma, P.; Guebitz, G. Cellobiohydrolases produce different oligosaccharides from chitosan (2016), Biomacromolecules, 17, 2284-2292 .